Activation of TNFR1 may promote multiple alternative signaling pathways, including the activation of NFKB, RIPK1-independent apoptosis (RIA), RDA, and necroptosis
Necroptosis in development and diseases. Bing Shan, et al. Genes Dev. 2018 Mar 1;32(5-6):327-340. PMC5900707, F2

Activation of TNFR1 may promote multiple alternative signaling pathways, including the activation of NF-κB, RIPK1-independent apoptosis (RIA), RDA, and necroptosis. Activation of TNFR1 by trimerized TNFα induces the formation of a membrane-associated transient complex (named complex I or TNF-RSC), which includes RIPK1, TRADD, TRAF2/5, cIAP1/2, LUBAC, ABIN-1, A20, NEMO, PELI1, CYLD, and SPATA2. In complex I, RIPK1 is rapidly polyubiquitinated by K63-linked and M1-linked ubiquitin chains mediated by cIAP1/2 and LUBAC, respectively. K63 ubiquitination chains on RIPK1 mediate the recruitment of TAB2/3 to facilitate the activation of TAK1, leading to phosphorylation of the IKK complex and RIPK1 on S320/S331/S333/S335. M1 ubiquitination chains on RIPK1 mediate the recruitment of PELI1, ABIN-1, and NEMO. ABIN-1 in turn recruits phosphorylated A20 to promote K63 deubiquitination of RIPK1. CYLD/SPATA2 promote the M1 deubiquitination of RIPK1. The activated IKK/NEMO complex promotes the activation of NF-κB. When the output of the NF-κB pathway is inhibited by cycloheximide, which blocks the expression of cFLIPL, FADD interacts with caspase-8 to form complex IIa-RIA to promote RIA. Alternatively, dimerization of RIPK1 can mediate the activation of RIPK1 during the transition from complex I to complex II. Activated RIPK1* can interact with FADD and caspase-8 to form complex IIa-RDA to promote RDA. When caspase-8 is inhibited, activated RIPK1* is ubiquitinated by PELI1 on K115 and binds with RIPK3 to form complex IIb, leading to MLKL activation and necroptosis. Nec-1s inhibits the activation of RIPK1 kinase and in turn prevents the formation of complex IIa to block RDA and complex IIb to block necroptosis.

Text mining of the figure suggests these Homo sapiens genes: TNF, TAB2, TAB3, PELI1, SPATA2, CYLD, FADD, RIPK1, RIPK3, TRAF2, TRAF5, TRADD
Text mining of the figure suggests these Mus musculus genes: Tnf, Tab2, Tab3, Peli1, Spata2, Cyld, Fadd, Ripk1, Ripk3, Traf2, Traf5, Tradd
